Ortholog: complement component 5
KEGG ortholog K03994
Symbol: C5

Pathways
* Neuroactive ligand-receptor interaction (map04080)
* Complement and coagulation cascades (map04610)
* Neutrophil extracellular trap formation (map04613)
* Regulation of actin cytoskeleton (map04810)
* Alcoholic liver disease (map04936)
* Prion disease (map05020)
* Pertussis (map05133)
* Staphylococcus aureus infection (map05150)
* Herpes simplex virus 1 infection (map05168)
* Coronavirus disease - COVID-19 (map05171)
* Systemic lupus erythematosus (map05322)

Diseases
* Late complement pathway defects (H00103)

Functional classification
* KEGG Orthology (KO) > Brite Hierarchies > Protein families: metabolism > Peptidases and inhibitors
* Peptidases and inhibitors > Peptidase inhibitors > Family I39: alpha2M family

Genes in model organisms
* Homo sapiens (human): C5
* Mus musculus (house mouse): Hc
* Rattus norvegicus (rat): C5
* Danio rerio (zebrafish): c5

References
* Haviland DL et al. Complete cDNA sequence of human complement pro-C5. Evidence of truncated transcripts derived from a single copy gene. J Immunol 146:362-8 (1991) PMID:1984448
* Hawksworth OA et al. Brief report: complement C5a promotes human embryonic stem cell pluripotency in the absence of FGF2. Stem Cells 32:3278-84 (2014) doi:10.1002/stem.1801
